Transient receptor potential cation channel subfamily M member 6 (gene TRPM6, UniProt Q9BX84, HMDBP01244, locus 9q21.13); also called Channel kinase 2, Melastatin-related TRP cation channel 6

Organism: Homo sapiens
EC: 2.7.11.1
Location: Membrane; Multi-pass membrane protein
General function: Involved in ion channel activity
Specific function: Essential ion channel and serine/threonine-protein kinase. Crucial for magnesium homeostasis. Has an important role in epithelial magnesium transport and in the active magnesium absorption in the gut and kidney. Isoforms of the type M6-kinase lack the ion channel region
Domains: Ion_trans (PF00520), Alpha_kinase (PF02816)

Associated metabolites:
Magnesium; Adenosine triphosphate; ADP

Gene Ontology:
Component: cell part; membrane
Function: catalytic activity; protein serine/threonine kinase activity; ion channel activity; protein kinase activity; ion transmembrane transporter activity; substrate-specific transmembrane transporter activity; transmembrane transporter activity; nucleoside binding; transporter activity; purine nucleoside binding; binding; adenyl nucleotide binding; adenyl ribonucleotide binding; atp binding; transferase activity; transferase activity, transferring phosphorus-containing groups; kinase activity
Process: metabolic process; phosphate metabolic process; transmembrane transport; protein amino acid phosphorylation; ion transport; phosphorylation; cellular metabolic process; transport; establishment of localization; phosphorus metabolic process

References:
PMID 15164053, PMID 17344846, PMID 11357414, PMID 12032568, PMID 14976260